# SAICAR(4-)
Type: small molecule
Organism: Homo sapiens
Identifier: CHEBI:58443

Targets:
1. SAICAR(4-) (small molecule) up-regulates the quantity of 5-amino-1-(5-phospho-D-ribosyl)imidazole-4-carboxamide(2-) (small molecule) as its precursor. PMID 22812634
2. SAICAR(4-) (small molecule) up-regulates the quantity of fumarate(2-) (small molecule) as its precursor. PMID 22812634